arsenic detoxification (plants)

Organism: Arabidopsis thaliana
Source: AraCyc PMN 17

Identifier: PWY-8259
Pathway class: Arsenic Compound Detoxification
References: PMID 15276412, 518594, 12505313, 32435915, 15834011, 16567632, 22879969, 25099865

Summary:
Supporting evidence for this pathway in Arabidopsis thaliana col: This pathway is on the list of Accept-If-Predicted Pathways (AIPP) generated for the COMET project, which includes pathways that are present widely throughout the plant kingdom. The AIPP list contains pathways that are automatically accepted if they are predicted for any plant species database. However, AIPP pathways are not automatically imported into databases if they are not predicted by the Pathologic program. Summary from MetaCyc: General Background While the jury is still out about whether Napoleon Bonaparte died of arsenic poisoning or cancer [PMID 367316, 6750413], it is agreed by all that arsenic is a potent toxicant. Indeed, the results of exposure to high arsenic concentration in drinking water in West Bengal, India, and Bangladesh are considered by some to be the worst public health disaster in recent history [PMID 15276412]. The form of arsenic influences the type and severity of toxicity. Arsenate (AsV) is a structural analog of phosphate, and inhibits phosphorylation processes. For example, ADP-arsenate spontaneously hydrolyzes, resulting in uncoupling of oxidative phosphorylation [PMID 518594], while arsenite (AsIII) has a very high affinity for thiol groups, and thus binds to and inhibits many key enzymes that have thiol groups in their active sites. In addition, inorganic arsenic is a potent carcinogen [PMID 12505313]. Arsenic exists in two oxidation states, AsIII and AsV. In aerobic environments most of the inorganic arsenic is found as AsV, and in neutral pH the common species is arsenate. Most (but not all) of the inorganic AsIII in neutral pH exists as the non-charged species arsenous acid. Both AsV and AsIII compounds can enter the cell. Arsenate is chemically similar to phosphate, and enters the cell via the phosphate transport systems, such as the Escherichia coli PitA and phosphate ABC transporter systems. Arsenious acid is a polyol similar to glycerol, and can enter cells via bidirectional channels that allow water and small uncharged molecules like glycerol to pass through (such as GlpF of Escherichia coli and aquaglyceroporins). The absorption rate of arsenate is much lower than that of arsenous acid, and the role of phosphate transporters in the uptake of arsenic appears to be limited. For example, bacterial periplasmic phosphate-binding proteins discriminate phosphate over arsenous acid more than 500- to 850-fold (up to 4500-fold in the extremely arsenic-resistance species Halomonas sp. GFAJ-1) [PMID 32435915]. Both prokaryotes and eukaryotes reduce intracellular arsenate to arsenite. However, prokaryotes and single-cell eukaryotes can pump arsenite out of the cell by using a dedicated pump (such as the Acr3 or ArsB), multicellular organisms require other means of getting rid of the metal. Certain mammals, including humans, methylate arsenite to several methylated forms that are oxidized to non-toxic methylated As(V) forms and excreted from the organism in the urine. About This Pathway Arsenic compounds can enter the plant cell by similar mechanisms to those observed in other organisms. Since arsenate is chemically similar to phosphate, it enters most cells via phosphate transporters such as the MONOMER-21678. Arsenous acid, the neutral form of arsenite, can enter the cell via aquaglyceroproteins such as MONOMER-21673 in Arabidopsis thaliana or MONOMER-21679 in rice [PMID 16572174, 19029297]. Once inside cells, arsenate is reduced to the more txoic arsenite by EC 1.20.4.1. There has been some controversy about the identity of the gene encoding the enzyme in plants. The Arabidopsis thaliana genome, as well as the genomes of several other plants, contain homologs of the yeast G3O-34320 gene (such as atACR2), and these genes were claimed to encode the plant arsenate reductase [PMID 16507083, 16766666, 17388894]. There were several indications that the gene functions as an arsenate reductase - for example, it was able to complement an Escherichia coli arsenate reductase mutant, and an AtACR2 knockout line showed no arsenate reductase activity [PMID 15834011] and displayed a strong As(V)-sensitive phenotype [PMID 16567632]. However, in 2012 it was shown that knocking out ACR2 does not affect arsenic redox status in Arabidopsis thaliana, and it was suggested that the gene does not encode a functional arsenate reductase [PMID 22879969]. A different gene, AT2G21045, was discovered in 2014, and appeared to encode an active enzyme [PMID 25464340, 25099865, 28695678]. When expressed in an Escherichia coli EG12237 mutant, the gene complemented the mutation, resulting in a similar As(V) resistance to the wild type strain [PMID 25099865]. Unlike mammals, plants do not have an EC 2.1.1.137, and arsenite must be exported. In contrast to yeast, mammals, and many microorganisms in which arsenic species form complexes with glutatione, in plants detoxification of arsenic has been shown to mainly depend on phytochelatins (PCs) [PMID 10368185, 16313638, 20192735, 20130102] (see phytochelatins biosynthesis). Vacuolar transporters such as ABC transporter C family member 1 (AT1G30400) have been shown to export the arsenite-phytochelatin complexes into the vacuoles, where presumably the complex is broken down, leaving the arsenic inside the vacuole while the phytochelatin is exported back into the cytoplasm. An additional route for arsenite export has been reported in some plants such as rice that have dedicated silicon transporters. The G-107426 gene encodes an active efflux transporter, driven by the proton gradient across the plasma membrane. While the transporter's physiological role is to transport silicon out of root cells so that it could be translocated to the xylem, it is also transporting arsenite outside the cell [PMID 17625566, 18626020].

Reactions in order:
1. arsenate [out] + H+ [out] => H+ [in] + arsenate [in] (TRANS-RXN0-550)
   enzyme: enzyme, encoded by AT5G43350
2. arsenate + glutathione + a reduced glutaredoxin + 2 H+ => arsenous acid + Grx-GSH-dithiol + H2O (EC 1.20.4.1; RXN-982)
   enzyme: arsenate reductase, encoded by AT5G03455
   enzyme: arsenate reductase (glutathione/glutaredoxin), encoded by AT2G21045
3. H+ [out] + arsenous acid [in] => H+ [in] + arsenous acid [out] (RXN-22385)
   no enzyme is linked to this step in the database
   follows step 4
4. arsenous acid <=> arsenous acid (TRANS-RXN0-551; transport across a membrane, sides not stored in this copy)
   enzyme: enzyme, encoded by AT4G19030
   follows step 2
5. arsenous acid + phytochelatin 3 => arsenic-phytochelatin 3 + H2O (RXN-22340; spontaneous)
   follows step 3, 2
6. ATP + arsenic-phytochelatin 3 + H2O => ADP + arsenic-phytochelatin 3 + phosphate + H+ (EC 7.6.2.3; RXN-22341; transport across a membrane, sides not stored in this copy)
   no enzyme is linked to this step in the database

Genes (4): PHT1;1, CDC25, AT2G21045, NLM1
